Possible Homo sapiens genes, matched automatically to the figure's text: JUNB, FOSL1, NFATC3, PPP3CC, JUND, JUN, FOSB, PLCD4, PLCZ1, VIP, NFATC1, PPP3CA, PPP3CB, PLCD3, PPP3R1, PLCG2, FOSL2, FOS, NFAT5, PLCG1, PLCB3, PPP3R2, NFATC4, PLCB2, PLCB1, NFATC2, PLCD1, PLCE1, PLCB4

Caption: The calcineurin–NFAT (nuclear factor of activated T-cells) pathway and its possible regulation by vasoactive intestinal peptide (VIP). In resting cells, NFAT resides in the cytoplasm, where it is maintained in a phosphorylated, inactive state. Stimulation of cell-surface receptors coupled to phospholipase C (PLC) results in calcium mobilisation, initially from intracellular stores, followed by influx of Ca2+ through specialised voltage-dependent Ca2+ channels (VDCC) and Ca2+ release-activated Ca2+ channels (CRAC). Upon activation by Ca2+, the phosphatase calcineurin dephosphorylates NFAT, triggering its activation and nuclear translocation. In the nucleus, NFAT interacts with other transcription factors, including activator protein (AP)-1, to stimulate gene expression. When NFAT is re-phosphorylated it is exported back to the cytoplasm. The immunosuppressive drug cyclosporin A inhibits calcineurin interactions with all its substrates, whereas VIVIT selectively inhibits NFAT activation. VIP appears to inhibit this pathway, but its mechanism of action has yet to be determined. IP3: inositol-1,4,5-triphosphate. Modified from [].
Paper: Asthma and pulmonary arterial hypertension: do they share a key mechanism of pathogenesis?. S.I. Said, et al. Eur Respir J. ;35(4):730-734. PMC2963099, F1
Pathway figure: Calcineurin–NFAT (nuclear factor of activated T-cells) pathway and its possible regulation by vasoactive intestinal peptide (VIP)
